EC 1.14.19.51: (S)-corytuberine synthase (BRENDA)
Synonyms: corytuberine synthase, CYP80G2
KEGG pathways: Biosynthesis of secondary metabolites; Isoquinoline alkaloid biosynthesis
MetaCyc pathways: magnoflorine biosynthesis

Protein in Coptis japonica: CYP80G2 (A8CDR5) [Ikezawa 2008]
Natural substrates and products in Coptis japonica: (S)-reticuline + [reduced NADPH-hemoprotein reductase] + O2 -> (S)-corytuberine + [oxidized NADPH-hemoprotein reductase] + 2 H2O [Ikezawa 2008]
Substrates and products in Coptis japonica: (R,S)-codamine + [reduced NADPH-hemoprotein reductase] + O2 -> 2,11-dimethoxy-6-methyl-5,6,6a,7-tetrahydro-4H-dibenzo[de,g]quinoline-1,10-diol + [oxidized NADPH-hemoprotein reductase] + 2 H2O (product: 12% of the activity with reticuline. The major product is (R,S)-orientaline, 4'-O-demethylation product of (R,S)-codamine, and the minor one is proposed to be the same compound as (R,S)-orientaline-derived phenol coupling product) [Ikezawa 2008]; (R,S)-norreticuline + [reduced NADPH-hemoprotein reductase] + O2 -> 2,10-dimethoxy-5,6,6a,7-tetrahydro-4H-dibenzo[de,g]quinoline-1,11-diol + [oxidized NADPH-hemoprotein reductase] + 2 H2O (product: 19% of the activity with reticuline) [Ikezawa 2008]; (S)-N-methylcoclaurine + [reduced NADPH-hemoprotein reductase] + O2 -> 2,11-dimethoxy-6-methyl-5,6,6a,7-tetrahydro-4H-dibenzo[de,g]quinoline-1,10-diol + [oxidized NADPH-hemoprotein reductase] + 2 H2O (product: 2% of the activity with reticuline) [Ikezawa 2008]; (S)-orientaline + [reduced NADPH-hemoprotein reductase] + O2 -> 2,11-dimethoxy-6-methyl-5,6,6a,7-tetrahydro-4H-dibenzo[de,g]quinoline-1,10-diol + [oxidized NADPH-hemoprotein reductase] + 2 H2O (product: 2.7% of the activity with reticuline) [Ikezawa 2008]; CĀC phenol-coupling reaction, requires NADPH and oxygen. The enzyme is specific for S-enantiomer of substrate [Ikezawa 2008]
Cofactors in Coptis japonica: cytochrome P450 [Ikezawa 2008]
Localisation in Coptis japonica: microsome (sequence contains a putative endoplasmic reticulum-localizing signal) [Ikezawa 2008]
Source tissue in Coptis japonica: cell culture [Ikezawa 2008]
Cloning in Coptis japonica: expression in Saccharomyces cerevisiae [Ikezawa 2008]
Names used in Coptis japonica: corytuberine synthase [Ikezawa 2008]; CYP80G2 [Ikezawa 2008]

References:
[Ikezawa 2008] Ikezawa, N.; Iwasa, K.; Sato, F. Molecular cloning and characterization of CYP80G2, a cytochrome P450 that catalyzes an intramolecular C-C phenol coupling of (S)-reticuline in magnoflorine biosynthesis, from cultured Coptis japonica cells (2008), J. Biol. Chem., 283, 8810-8821.